Category: Subependymal Glioma
Organism: Homo sapiens
Source: DisGeNet, disease

Members (4):
1. ERBB2, H3-3A, H3C11, IDH2